aucubin
Mus musculus, Comparative Toxicogenomics Database, MeSH C006650

Aucubin results in increased expression of mRNA:
- Alpl, Bmp2, Col1a1, Runx2, Sp7, Spp1 (PMID 38492842)

Aucubin results in increased expression of protein:
- Bmp2, Col1a1, Runx2, Spp1 (PMID 38492842)

Interactions in context:
- aucubin inhibits the reaction [Cisplatin results in increased phosphorylation of AKT1 protein] (PMID 32504734)
- [aucubin co-treated with Streptozocin co-treated with Dietary Fats] results in decreased cleavage of CASP1 protein (PMID 35961541)
- aucubin inhibits the reaction [Cisplatin results in increased cleavage of CASP3 protein] (PMID 32504734)
- aucubin inhibits the reaction [Cisplatin results in increased cleavage of CASP9 protein] (PMID 32504734)
- aucubin inhibits the reaction [[Streptozocin co-treated with Dietary Fats] results in decreased expression of CAT protein] (PMID 35961541)
- aucubin inhibits the reaction [Cisplatin results in increased expression of CDKN1A protein] (PMID 32504734)
- aucubin inhibits the reaction [[Streptozocin co-treated with Dietary Fats] results in increased phosphorylation of ERN1 protein] (PMID 35961541)
- aucubin inhibits the reaction [Cisplatin results in increased expression of and results in increased phosphorylation of FOXO3 protein] (PMID 32504734)
- aucubin inhibits the reaction [[Streptozocin co-treated with Dietary Fats] results in increased secretion of GOT1 protein] (PMID 35961541)
- aucubin inhibits the reaction [[Streptozocin co-treated with Dietary Fats] results in increased secretion of GPT protein] (PMID 35961541)
- aucubin inhibits the reaction [Cisplatin results in increased expression of HMOX1 protein] (PMID 32504734)
- aucubin inhibits the reaction [[Streptozocin co-treated with Dietary Fats] results in increased expression of IL18 protein] (PMID 35961541)
- aucubin affects the reaction [[LDLR protein affects the susceptibility to Dietary Fats] which affects the expression of IL1B mRNA] (PMID 36108984)
- aucubin affects the reaction [[LDLR protein affects the susceptibility to Dietary Fats] which affects the expression of IL1B protein] (PMID 36108984)
- aucubin inhibits the reaction [[Streptozocin co-treated with Dietary Fats] results in increased expression of IL1B mRNA] (PMID 35961541)
- aucubin inhibits the reaction [[Streptozocin co-treated with Dietary Fats] results in increased expression of IL1B protein] (PMID 35961541)
- aucubin affects the reaction [[LDLR protein affects the susceptibility to Dietary Fats] which affects the expression of IL6 mRNA] (PMID 36108984)
- aucubin affects the reaction [[LDLR protein affects the susceptibility to Dietary Fats] which affects the expression of IL6 protein] (PMID 36108984)
- aucubin affects the reaction [[LDLR protein affects the susceptibility to Dietary Fats] which affects the expression of STING1 protein] (PMID 36108984)
- aucubin affects the reaction [[LDLR protein affects the susceptibility to Dietary Fats] which affects the expression of TNF mRNA] (PMID 36108984)
- aucubin affects the reaction [[LDLR protein affects the susceptibility to Dietary Fats] which affects the expression of TNF protein] (PMID 36108984)
- aucubin inhibits the reaction [Cisplatin results in increased phosphorylation of MAPK1 protein] (PMID 32504734)
- aucubin inhibits the reaction [Cisplatin results in increased phosphorylation of MAPK3 protein] (PMID 32504734)
- aucubin inhibits the reaction [[Streptozocin co-treated with Dietary Fats] results in increased expression of NLRP3 protein] (PMID 35961541)
- aucubin inhibits the reaction [Streptozocin results in increased expression of NOX4 protein] (PMID 35961541)
- aucubin inhibits the reaction [Cisplatin results in increased cleavage of PARP1 protein] (PMID 32504734)
- aucubin inhibits the reaction [Cisplatin results in increased expression of RELA protein] (PMID 32504734)
- aucubin inhibits the reaction [Cisplatin results in increased phosphorylation of STAT3 protein] (PMID 32504734)
- aucubin inhibits the reaction [Cisplatin results in increased expression of TNF protein] (PMID 32504734)
- aucubin inhibits the reaction [[Streptozocin co-treated with Dietary Fats] results in increased expression of TXNIP protein] (PMID 35961541)

Effects on cell and tissue processes:
- aucubin inhibits the reaction [Cisplatin results in increased leukocyte migration involved in inflammatory response], in Kidney (PMID 32504734)
- aucubin inhibits the reaction [[Cisplatin affects lipid catabolic process] which results in increased abundance of 4-hydroxy-2-nonenal], in Kidney (PMID 32504734)
- aucubin results in decreased NLRP3 inflammasome complex assembly, in Liver (PMID 35961541)
- aucubin inhibits the reaction [[Streptozocin co-treated with Dietary Fats] results in increased positive regulation of cellular response to oxidative stress], in Liver (PMID 35961541)
